Relations of Homo sapiens PTPN2 in HumanCyc, through Pathway Commons
The pairs below are inferred automatically from reactions and complexes. Any citations are for those, not for the pair itself.

PTPN2 catalyses a step that precedes the step catalysed by SELENOO [PMID 30270044]; TPST1 [PMID 9501187]; TPST2.